MNXR135006: Guanosine- 3',5'-Cyclic Monophosphate transport in via proton symport

Reaction: PMF [side 1] + 3',5'-cyclic GMP [side 1] = PMF [side 2] + 3',5'-cyclic GMP [side 2]
Mass and charge balanced. Transport between compartments.
Compounds:
- PMF (MNXM01; mnx:PMF), H, charge 1, SMILES [H+]
- 3',5'-cyclic GMP (MNXM731192; chebi:57746), C10H11N5O7P, charge -1, SMILES NC1=NC2=C(N=CN2[C@@H]2O[C@@H]3COP(=O)([O-])O[C@H]3[C@H]2O)C(=O)N1

The same reaction in each source database:
- ModelSEED rxn05720 (Guanosine- 3',5'-Cyclic Monophosphate transport in via proton symport): H+ [outside] + cGMP [outside] = H+ [inside] + cGMP [inside]
